Class: enzyme

Members:
ubiquitin specific peptidase 1: USP1 (ubiquitin specific peptidase 1)
ubiquitin specific peptidase 2: USP2 (ubiquitin specific peptidase 2)
ubiquitin specific peptidase 5: USP5 (ubiquitin specific peptidase 5)
ubiquitin specific peptidase 7: USP7 (ubiquitin specific peptidase 7)
ubiquitin specific peptidase 8: USP8 (ubiquitin specific peptidase 8)
ubiquitin specific peptidase 14: USP14 (ubiquitin specific peptidase 14)
ubiquitin specific peptidase 21: USP21 (ubiquitin specific peptidase 21)
ubiquitin specific peptidase 28: USP28 (ubiquitin specific peptidase 28)
ubiquitin specific peptidase 30: USP30 (ubiquitin specific peptidase 30)

Target family: C19: Ubiquitin-specific protease